[4-(6-methyloctanoyl)-5-oxo-2H-furan-3-yl]methyl phosphate (cpd33233) in ModelSEED biochemistry

formula C14H21O7P, charge -2, mass 332.289; SMILES CCC(C)CCCCC(=O)C1=C(COP(=O)([O-])[O-])COC1=O; InChIKey OWIBRPIOGBWQEE-UHFFFAOYSA-L

MetaCyc CPD1UA-42

Formed in:
- NADP + [(3S)-4-(6-methyloctanoyl)-5-oxooxolan-3-yl]methyl phosphate => NADPH + H+ + [4-(6-methyloctanoyl)-5-oxo-2H-furan-3-yl]methyl phosphate (rxn41883)
- 2-oxo-3-(phosphooxy)propyl 8-methyl-3-oxodecanoate => H2O + [4-(6-methyloctanoyl)-5-oxo-2H-furan-3-yl]methyl phosphate (rxn47274)